Modulation of PI3K-Akt-mTOR signaling by bioactive sphingolipids
Homo sapiens pathway, WikiPathways WP5192
Classified as: senile degeneration of brain

Modulation of the PI3K-Akt-mTOR signaling by bioactive sphinoglipids

Interactions (the order is not curated; it follows the arrows of the diagram):
1. Aging modifies ROS
2. ROS inhibits Sphingosine kinase 2 (SPHK2) (Depending on the cell model used, this interaction has been found to either activate or inhibit)
3. ROS stimulates Sphingosine kinase 2 (SPHK2) (Depending on the cell model used, this interaction has been found to either activate or inhibit)
4. Sphingosine kinase 2 (SPHK2) inhibits ROS
5. Neurodegeneration modifies ROS
6. ROS:RNS:arginine:glucose complex stimulates AKT1 (with Stimulation or inhibition depending on the animal model used; this step inhibits AKT1; Depending on the cell model used, this interaction has been found to either activate or inhibit)
7. ROS:RNS:arginine:glucose complex stimulates Tuberous sclerosis protein (TSC1)
8. AKT1 stimulates Inhibitor of NF-kB kinase
9. AKT1 inhibits Tuberous sclerosis protein (TSC1)
10. AKT1 stimulates mTORC1
11. Inhibitor of NF-kB kinase stimulates NF-kB (NFKB1)
12. Inhibitor of NF-kB kinase stimulates mTORC1
13. NF-kB (NFKB1) stimulates Hypoxia-inducible factor-1 alpha (HIF1A)
14. NF-kB (NFKB1) stimulates Inflammation (ROS:RNS complex)
15. Hypoxia-inducible factor-1 alpha (HIF1A) stimulates NF-kB (NFKB1) (with Stimulation or inhibition depending on the animal model used; this step inhibits NF-kB (NFKB1); Depending on the cell model used, this interaction has been found to either activate or inhibit)
16. Inflammation (ROS:RNS complex) stimulates NF-kB (NFKB1) (with Stimulation or inhibition depending on the animal model used; this step inhibits NF-kB (NFKB1); Depending on the cell model used, this interaction has been found to either activate or inhibit)
17. Inflammation (ROS:RNS complex) stimulates Neuro degeneration
18. Inflammation (ROS:RNS complex) stimulates Aging
19. Aging stimulates Neuro degeneration
20. mTORC1 stimulates NF-kB (NFKB1)
21. mTORC1 inhibits Stress response
22. Stress response inhibits Neuro degeneration
23. Stress response inhibits Aging
24. Tuberous sclerosis protein (TSC1) inhibits Ras homolog enriched in the brain
25. Ras homolog enriched in the brain stimulates mTORC1
26. Amino acids stimulates Ras homolog enriched in the brain
27. Amino acids stimulates mTORC1
28. Sphingosine is converted to Sphingosine 1-phosphate (catalysed by Sphingosine kinase 2 (SPHK2))
29. Sphingosine is converted to Ceramide (catalysed by Ceramide synthase 1 (CERS1))
30. Sphingosine 1-phosphate stimulates Insulin-like growth factor 1 receptor (IGF1R) (bound by Sphingosine 1-phosphate receptor 1 (S1PR1), Sphingosine 1-phosphate receptor 3 (S1PR3))
31. Sphingosine 1-phosphate stimulates PI3K (PIK3CA) (with Stimulation or inhibition depending on the animal model used; this step inhibits PI3K (PIK3CA); Depending on the cell model used, this interaction has been found to either activate or inhibit)
32. Sphingosine 1-phosphate stimulates AKT1 (Depending on the cell model used, this interaction has been found to either activate or inhibit)
33. Sphingosine 1-phosphate inhibits AKT1 (with Stimulation or inhibition depending on the animal model used; Depending on the cell model used, this interaction has been found to either activate or inhibit)
34. Sphingosine 1-phosphate inhibits mTORC1 (inhibited by Phospholipase D1 (PLD1); stimulated by Protein associated with Myc; with Stimulation or inhibition depending on the animal model used; this step stimulates mTORC1; Depending on the cell model used, this interaction has been found to either activate or inhibit)
35. Insulin-like growth factor 1 receptor (IGF1R) stimulates PI3K (PIK3CA)
36. PI3K (PIK3CA) stimulates Ceramide
37. PI3K (PIK3CA) stimulates AKT1
38. Ceramide inhibits PI3K (PIK3CA)
39. Ceramide inhibits AKT1
40. Ceramide is converted to Sphingosine (catalysed by Neutral ceramidase (ASAH2))
41. Ceramide stimulates Insulin-like growth factor 1 receptor (IGF1R) (Depending on the cell model used, this interaction has been found to either activate or inhibit)
42. Ceramide inhibits Insulin-like growth factor 1 receptor (IGF1R) (Depending on the cell model used, this interaction has been found to either activate or inhibit)
43. Ceramide -- Ceramide
44. Ceramide is converted to Ceramide 1-phosphates (catalysed by Ceramide kinase (CERK))
45. Ceramide 1-phosphates stimulates PI3K (PIK3CA)

Genes and proteins (14): PIK3CA, CERS1, AKT1, ASAH2, HIF1A, S1PR1, PLD1, MTOR, IGF1R, NFKB1, CERK, TSC1, S1PR3, SPHK2

Metabolites: ROS (ChEBI 26523), Inhibitor of NF-kB kinase (Wikidata Q130305247), Sphingosine 1-phosphate (HMDB0000277), Ceramide 1-phosphates (CHEBI:16197), Amino acids (CHEBI:33704), RNS (ChEBI 62764), Sphingosine (CHEBI:45719), Ceramide (CHEBI:52639), arginine (CHEBI:29016), glucose (CHEBI:17234)

References:
- Jęśko H et al. (2019) The Cross-Talk Between Sphingolipids and Insulin-Like Growth Factor Signaling: Significance for Aging and Neurodegeneration. Mol Neurobiol. PMID 30140974